Biosynthetic pathway of quinolizidine alkaloids
Quinolizidine alkaloid biosynthesis: recent advances and future prospects. Somnuk Bunsupa, et al. Front Plant Sci. 2012;3:239. PMC3481059, F2

Biosynthetic pathway of quinolizidine alkaloids. Quinolizidine alkaloids are synthesized by the decarboxylation of Lys, yielding cadaverine, which is further modified by various reactions as shown. The metabolites derived from the pathway are shown. Enzymes involved in the synthesis of these alkaloids are indicated: LDC, Lys decarboxylase; HMT/HLT, tigloyl-CoA: (–)-13α-hydroxymultiflorine/(+)-13α-hydroxylupanineO-tigloyltransferase; ECT/EFT-LCT/LFT, p-coumaroyl-CoA/feruloyl-CoA: (+)-epilupinine/(–)-lupinine O-coumaroyl/feruloyltransferase.
